inosine kinase
Rhea reaction RHEA:21140

Enzyme classification: EC 2.7.1.73, inosine kinase
Equation: inosine + ATP = IMP + ADP + H(+)
Left side:
- inosine: CHEBI:17596; formula C10H12N4O5, charge 0; SMILES OC[C@H]1O[C@@H](n2cnc3c(O)ncnc32)[C@H](O)[C@@H]1O
- ATP [ATP(4−)]: CHEBI:30616; formula C10H12N5O13P3, charge -4; SMILES Nc1ncnc2c1ncn2[C@@H]1O[C@H](COP(=O)([O-])OP(=O)([O-])OP(=O)([O-])[O-])[C@@H](O)[C@H]1O
Right side:
- IMP [IMP(2−)]: CHEBI:58053; formula C10H11N4O8P, charge -2; SMILES O=c1[nH]cnc2c1ncn2[C@@H]1O[C@H](COP(=O)([O-])[O-])[C@@H](O)[C@H]1O
- ADP [ADP(3−)]: CHEBI:456216; formula C10H12N5O10P2, charge -3; SMILES Nc1ncnc2c1ncn2[C@@H]1O[C@H](COP(=O)([O-])OP(=O)([O-])[O-])[C@@H](O)[C@H]1O
- H(+) [hydron]: CHEBI:15378; formula H, charge 1; SMILES [H+]
Reaction SMILES (left to right): OC[C@H]1O[C@@H](N2C=NC3=C(O)N=CN=C32)[C@H](O)[C@@H]1O.NC1=NC=NC2=C1N=CN2[C@@H]1O[C@H](COP(=O)([O-])OP(=O)([O-])OP(=O)([O-])[O-])[C@@H](O)[C@H]1O>>O=C1NC=NC2=C1N=CN2[C@@H]1O[C@H](COP(=O)([O-])[O-])[C@@H](O)[C@H]1O.NC1=NC=NC2=C1N=CN2[C@@H]1O[C@H](COP(=O)([O-])OP(=O)([O-])[O-])[C@@H](O)[C@H]1O.[H+]
Status: approved, chemically balanced.
Gene Ontology function: GO:0008906 inosine kinase activity
Cross-references: EcoCyc INOSINEKIN-RXN; MetaCyc INOSINEKIN-RXN; KEGG R01131

Enzymes curated in Swiss-Prot (6 proteins, 6 organisms):
- Escherichia coli (strain K12): gsk, Guanosine-inosine kinase (P0AEW6; physiological direction left-to-right; experimental; PMID:10879466, PMID:7665468)
- Exiguobacterium acetylicum (Brevibacterium acetylicum): gsk, Guanosine-inosine kinase (O24767; physiological direction left-to-right; experimental; PMID:11129609, PMID:9357959)
- Methanocaldococcus jannaschii (strain ATCC 43067 / DSM 2661 / JAL-1 / JCM 10045 / NBRC 100440) (Methanococcus jannaschii): MJ0406, Nucleoside kinase (Q57849; experimental; PMID:17021658)
- Thermoplasma acidophilum (strain ATCC 25905 / DSM 1728 / JCM 9062 / NBRC 15155 / AMRC-C165): Ta0880, Nucleoside kinase (Q9HJT3; experimental; PMID:23161756)
- Escherichia coli O157:H7: gsk, Guanosine-inosine kinase (P0AEW8; by sequence model)
- Escherichia coli O6:H1 (strain CFT073 / ATCC 700928 / UPEC): gsk, Guanosine-inosine kinase (P0AEW7; by sequence model)

Literature: PMID:17021658, PMID:5645030
